Gluconeogenesis in Leptothrix cholodnii (strain ATCC 51168 / LMG 8142 / SP-6) (Leptothrix discophora (strain SP-6))

Class: Carbohydrate biosynthesis

Member: Fructose-1,6-bisphosphatase class 1 1, gene fbp1 (Lcho_1763), UniProt B1XZ11, EC 3.1.3.11
  beta-D-fructose 1,6-bisphosphate + H2O = beta-D-fructose 6-phosphate + phosphate [RHEA:11064]
  Cofactors: Mg(2+)
  Location: Cytoplasm
  Evidence for the pathway: by sequence model
Member: Fructose-1,6-bisphosphatase class 1 2, gene fbp2 (Lcho_3755), UniProt B1Y5W3, EC 3.1.3.11
  beta-D-fructose 1,6-bisphosphate + H2O = beta-D-fructose 6-phosphate + phosphate [RHEA:11064]
  Cofactors: Mg(2+)
  Location: Cytoplasm
  Evidence for the pathway: by sequence model
Member: Glucose-6-phosphate isomerase, gene pgi (Lcho_3385), UniProt B1Y2Y7, EC 5.3.1.9
  alpha-D-glucose 6-phosphate = beta-D-fructose 6-phosphate [RHEA:11816]
  Location: Cytoplasm
  Evidence for the pathway: by sequence model
